Trifluoperazine
Drosophila melanogaster, Comparative Toxicogenomics Database, MeSH D014268

Interactions in context:
- Trifluoperazine inhibits the reaction [avermectin results in increased expression of ABCB1 protein] (PMID 23523950)
